1,4-benzenedimethanethiol
Homo sapiens, Comparative Toxicogenomics Database, MeSH C512626

1,4-benzenedimethanethiol results in increased expression of mRNA:
- CYP2B6 (PMID 36356836)
